Schematic diagram of LPS regulating SBD-1 expression
Lipopolysaccharide induces SBD-1 expression via the P38 MAPK signaling pathway in ovine oviduct epithelial cells. Qi Li, et al. Lipids Health Dis. 2016;15:127. PMC4981948, F5

Schematic diagram of LPS regulating SBD-1 expression. LPS binds to TLR4 receptor, activates P38 MAPK signaling pathway, and subsequently stimulates SBD-1 expression in ovine oviduct epithelial cells

Possible Homo sapiens genes, matched automatically to the figure's text: MAPK11, TLR4, MAPK3, MAPK14, MAPK1, MAPK13, MAPK12, IRF6
